Comprehensive Analysis of ABA Effects on Ethylene Biosynthesis and Signaling during Tomato Fruit Ripening
Comprehensive Analysis of ABA Effects on Ethylene Biosynthesis and Signaling during Tomato Fruit Ripening. Wangshu Mou, et al. PLoS One. 2016;11(4):e0154072. PMC4839774, F3

Abbreviations are listed in , and other details are the same as in .

Automatic matches of the figure's words to Homo sapiens gene names (unchecked): CAVIN2, SPINT2
